MNXR129575: pyridoxal phosphatase

Reaction: 4-Pyridoxylethanolamine (MNXM166473) + phosphate (MNXM9) = N-(5-Phospho-4-pyridoxyl)ethanolamine (MNXM168404) + H2O (WATER)
Not balanced or not checked.
EC numbers: 3.1.3.74 (pyridoxal phosphatase)

The same reaction in each source database:
- SABIO-RK 10271: H2O + N-(5-Phospho-4-pyridoxyl)ethanolamine = Phosphate + 4-Pyridoxylethanolamine
